MNXR114120: UDP-alpha-D-galactose:1-alkyl-2-acylglycerol 3-beta-D-galactosyl-transferase

Reaction: UDP + H(+) + a 1-O-alkyl-2-acyl-3-O-(beta-D-galactosyl)-sn-glycerol = UDP-alpha-D-galactose + 1-O-alkyl-2-acyl-sn-glycerol
Mass and charge balanced.
Compounds:
- UDP (MNXM1102128; chebi:58223), C9H11N2O12P2, charge -3, SMILES O=C1C=CN([C@@H]2O[C@H](COP(=O)([O-])OP(=O)([O-])[O-])[C@@H](O)[C@H]2O)C(=O)N1
- H(+) (MNXM1; mnx:PROTON), H, charge 1, SMILES [H+]
- a 1-O-alkyl-2-acyl-3-O-(beta-D-galactosyl)-sn-glycerol (MNXM728789; chebi:78428), C10H16O9*2, charge 0, SMILES [*]OC[C@H](CO[C@@H]1O[C@H](CO)[C@H](O)[C@H](O)[C@H]1O)OC([*])=O
- UDP-alpha-D-galactose (MNXM1104754; chebi:66914), C15H22N2O17P2, charge -2, SMILES O=C1C=CN([C@@H]2O[C@H](COP(=O)([O-])OP(=O)([O-])O[C@H]3O[C@H](CO)[C@H](O)[C@H](O)[C@H]3O)[C@@H](O)[C@H]2O)C(=O)N1
- 1-O-alkyl-2-acyl-sn-glycerol (MNXM741340; chebi:52595), C4H6O4*2, charge 0, SMILES [*]OC[C@H](CO)OC([*])=O
EC numbers: 2.4.1.47 (N-acylsphingosine galactosyltransferase)

The same reaction in each source database:
- KEGG R10804 (UDP-alpha-D-galactose:1-alkyl-2-acylglycerol 3-beta-D-galactosyl-transferase): 1-Alkyl-2-acylglycerol + UDP-alpha-D-galactose <=> Galactosyl-1-alkyl-2-acylglycerol + UDP
